C1b-C4a:N1y+*-*+O4a:C1b-C1b
KEGG reaction class RC02225 (atom-type changes at the reaction centre, the different atoms and the matched atoms)

[Substrate-product pairs]
* Chloroacetaldehyde / Ifosfamide

[Reactions]
* Ifosfamide <=> Dechloroethylcyclophosphamide + Chloroacetaldehyde (R08286)

[Orthologs]
* cytochrome P450 family 3 subfamily A4 [EC:1.14.13.32 1.14.14.55 1.14.14.56 1.14.14.57 1.14.14.73 1.14.14.-] (K17689)
* cytochrome P450 family 3 subfamily A5 [EC:1.14.14.1] (K17690)
* cytochrome P450 family 2 subfamily B6 [EC:1.14.14.-] (K17709)
